Activation of the AIM2 inflammasome in response to DNA damage (Mouse)
GO-CAM causal activity model. Organism: Mus musculus.
Gene products: Aim2, Casp1, Gsdmd, Pycard

Activities in causal order:
1. double-stranded DNA binding, enabled by Aim2 [PMID 27846608]
   occurs in: site of double-strand break (part of intestinal crypt stem cell) [PMID 27846608]
   part of: DNA damage response (part of AIM2 inflammasome complex assembly) [PMID 27846608]
   directly positively regulates (+) step 2 (Aim2 pattern recognition receptor activity) [PMID 27846608]
2. pattern recognition receptor activity, enabled by Aim2 [PMID 27846608]
   occurs in: site of double-strand break (part of intestinal crypt stem cell) [PMID 27846608]
   part of: DNA damage response (part of AIM2 inflammasome complex assembly) [PMID 27846608]
   directly positively regulates (+) step 3 (Aim2 signaling adaptor activity) [PMID 27846608]
3. signaling adaptor activity, enabled by Aim2 [PMID 26197926]
   input: Pycard [PMID 26197926]
   part of: DNA damage response (part of AIM2 inflammasome complex assembly) [PMID 27846608]
   directly positively regulates (+) step 4 (Aim2 cysteine-type endopeptidase activator activity) [PMID 26197926]
4. cysteine-type endopeptidase activator activity, enabled by Aim2 [PMID 19158679]
   input: Casp1 [PMID 19158679]
   part of: DNA damage response (part of AIM2 inflammasome complex assembly) [PMID 27846608]
   directly positively regulates (+) step 5 (Casp1 cysteine-type endopeptidase activity) [PMID 19158679]
5. cysteine-type endopeptidase activity, enabled by Casp1 [PMID 32109412]
   input: Casp1 [PMID 32109412]
   part of: protein maturation (part of AIM2 inflammasome complex assembly) [PMID 32109412]
   directly positively regulates (+) step 6 (Casp1 cysteine-type endopeptidase activity) [PMID 32109412]
6. cysteine-type endopeptidase activity, enabled by Casp1 [PMID 32109412]
   input: Gsdmd [PMID 32109412]
   part of: protein maturation (part of positive regulation of inflammatory response) [PMID 32109412]
   directly positively regulates (+) step 7 (Gsdmd phosphatidylinositol-4,5-bisphosphate binding) [PMID 32109412]
7. phosphatidylinositol-4,5-bisphosphate binding, enabled by Gsdmd [PMID 27383986]
   occurs in: plasma membrane [PMID 27383986]
   part of: positive regulation of inflammatory response (part of pyroptotic inflammatory response) [PMID 27383986]
   directly positively regulates (+) step 8 (Gsdmd wide pore channel activity) [PMID 27281216]
8. wide pore channel activity, enabled by Gsdmd [PMID 27383986]
   occurs in: plasma membrane [PMID 27383986]
   part of: positive regulation of inflammatory response (part of pyroptotic inflammatory response) [PMID 27383986]